Pathway: (R)-pantothenate biosynthesis
Organism: Burkholderia cenocepacia (strain ATCC BAA-245 / DSM 16553 / LMG 16656 / NCTC 13227 / J2315 / CF5610) (Burkholderia cepacia (strain J2315))

Class: Cofactor biosynthesis

Sub-pathway: beta-alanine from L-aspartate
Step 1 of 1: Aspartate 1-decarboxylase, gene panD (BceJ2315_25920), UniProt B4E8E6, EC 4.1.1.11
  L-aspartate + H(+) = beta-alanine + CO2 [RHEA:19497]
  Cofactors: pyruvate
  Location: Cytoplasm
  Function: Catalyzes the pyruvoyl-dependent decarboxylation of aspartate to produce beta-alanine.
  Evidence for the pathway: by sequence model

Sub-pathway: (R)-pantothenate from (R)-pantoate and beta-alanine
Step 1 of 1: Pantothenate synthetase, gene panC (BceJ2315_25910), UniProt B4E8E5, EC 6.3.2.1
  (R)-pantoate + beta-alanine + ATP = (R)-pantothenate + AMP + diphosphate + H(+) [RHEA:10912]
  Location: Cytoplasm
  Evidence for the pathway: by sequence model
